Organism: Rhizobium etli (strain ATCC 51251 / DSM 11541 / JCM 21823 / NBRC 15573 / CFN 42)

Sub-pathway: GMP from XMP (L-Gln route)
Step 1 of 1: GMP synthase [glutamine-hydrolyzing], gene guaA (RHE_CH00297), UniProt Q2KDG7, EC 6.3.5.2
  XMP + L-glutamine + ATP + H2O = GMP + L-glutamate + AMP + diphosphate + 2 H(+) [RHEA:11680]
  Function: Catalyzes the synthesis of GMP from XMP.
  Evidence for the pathway: by sequence model

Pathway: GMP biosynthesis (purine metabolism) in Rhizobium etli (strain ATCC 51251 / DSM 11541 / JCM 21823 / NBRC 15573 / CFN 42).
